MNXR134862: 6-methyl-3-hydroxy-octanoyl-ACP hydro-lyase

Reaction: 6-methyl-3-hydroxy-octanoyl-ACP = 6-methyl-trans-oct-2-enoyl-ACP + H2O
Not balanced or not checked.
EC numbers: 4.2.1.0

The same reaction in each source database:
- ModelSEED rxn05365 (6-methyl-3-hydroxy-octanoyl-ACP hydro-lyase): 6-methyl-3-hydroxy-octanoyl-ACP = H2O + 6-methyl-trans-oct-2-enoyl-ACP
